Pathway: prephenate biosynthesis
Organism: Zea mays (Maize)

Class: Metabolic intermediate biosynthesis

Sub-pathway: prephenate from chorismate
Step 1 of 1: Chorismate mutase 1, chloroplastic, gene CM1, UniProt B4FNK8, EC 5.4.99.5
  chorismate = prephenate [RHEA:13897]
  Regulation: Allosterically inhibited by tyrosine and phenylalanine. Activated by tryptophan.
  Location: Plastid, chloroplast
  Function: May play a role in chloroplast biogenesis.
  Evidence for the pathway: by similarity
Step 1 of 1: Chorismate mutase 2, cytosolic, gene CM2, UniProt B4FUP5, EC 5.4.99.5
  chorismate = prephenate [RHEA:13897] PMID:21976020
  Regulation: No allosteric regulation.
  Location: Cytoplasm, cytosol
  Evidence for the pathway: by similarity
